EC 1.14.19.63: pseudobaptigenin synthase (BRENDA)
Synonyms: 5-hydroxy-Pss, 5-hydroxypseudobaptigenin synthase, EC 1.14.21.8, pseudobaptigenin synthase, PSS
KEGG pathways: Biosynthesis of secondary metabolites; Isoflavonoid biosynthesis
MetaCyc pathways: (-)-maackiain biosynthesis

Protein in Cicer arietinum: studied in [Clemens 1996]
Substrates and products in Cicer arietinum: calycosin + [reduced NADPH-hemoprotein reductase] + O2 -> pseudobaptigenin + [oxidized NADPH-hemoprotein reductase] + H2O [Clemens 1996]; pratensein + [reduced NADPH-hemoprotein reductase] + O2 -> 5-hydroxypseudobaptigenin + [oxidized NADPH-hemoprotein reductase] + H2O [Clemens 1996]
Activators (+) in Cicer arietinum: O2 (absolutely required for reaction) [Clemens 1996]
Inhibitors (-) in Cicer arietinum: BAS 110 [Clemens 1996]; CO (complete inhibition) [Clemens 1996]; cytochrome c [Clemens 1996]; juglone [Clemens 1996]; ketoconazole [Clemens 1996]; N2/O2 (N2/O2 atmosphere (9:1) 15-24% inhibition) [Clemens 1996]; Plumbagin [Clemens 1996]; Tetcyclacis [Clemens 1996]; Triadimefone [Clemens 1996]
IC50 in Cicer arietinum: 0.001 mM for juglone (pH 7.5, 12°C) [Clemens 1996]; 0.0025 mM for cytochrome c (pH 7.5, 12°C) [Clemens 1996]; 0.0045 mM for Plumbagin (pH 7.5, 12°C) [Clemens 1996]; 0.012 mM for Plumbagin (pH 7.5, 12°C) [Clemens 1996]; 0.04 mM for ketoconazole (pH 7.5, 12°C) [Clemens 1996]; 0.06 mM for ketoconazole (pH 7.5, 12°C) [Clemens 1996]; 0.09 mM for Tetcyclacis (pH 7.5, 12°C) [Clemens 1996]; 0.12 mM for Tetcyclacis (pH 7.5, 12°C) [Clemens 1996]; 0.35 mM for BAS 110 (pH 7.5, 12°C) [Clemens 1996]; 0.36 mM for Triadimefone (pH 7.5, 12°C) [Clemens 1996]; 0.4 mM for BAS 110 (pH 7.5, 12°C) [Clemens 1996]; 0.4 mM for Triadimefone (pH 7.5, 12°C) [Clemens 1996]
KM in Cicer arietinum: 0.0012 mM for Pratensein (pH 7.5, 12°C) [Clemens 1996]; 0.002 mM for Calycosin (pH 7.5, 12°C) [Clemens 1996]; 0.025 mM for NADPH (pH 7.5, 12°C, 5-hydroxypseudobaptigenin synthesis) [Clemens 1996]; 0.025 mM for NADPH ([reduced NADPH-hemoprotein reductase]) [Clemens 1996]; 0.07 mM for NADPH (pH 7.5, 12°C, pseudobaptigenin synthesis) [Clemens 1996]; 0.07 mM for NADPH ([reduced NADPH-hemoprotein reductase]) [Clemens 1996]
Localisation in Cicer arietinum: microsome [Clemens 1996]
pH optimum in Cicer arietinum: 7.5 [Clemens 1996]
Temperature optimum in Cicer arietinum: 12 °C (assay at, facilitates detection of the reactions and yields more product) [Clemens 1996]; 25 °C [Clemens 1996]
Names used in Cicer arietinum: 5-hydroxy-Pss [Clemens 1996]; 5-hydroxypseudobaptigenin synthase [Clemens 1996]; pseudobaptigenin synthase [Clemens 1996]; PSS [Clemens 1996]

References:
[Clemens 1996] Clemens, S.; Barz, W. Cytochrome P450-dependent methylenedioxy bridge formation in Cicer arietinum (1996), Phytochemistry, 41, 457-460.